Compound: 2-Acyl-4,6,6-trisprenylcyclohexa-2,4-dien-1-one
KEGG compound C21501
Also called: 2-Acyl-4,6,6-tris(prenyl)cyclohexa-2,4-dien-1-one; beta-Bitter acid

[Properties]
Formula: C22H29O4R

[Reactions]
Dimethylallyl diphosphate + 2-Acyl-4,6-bisprenylphloroglucinol <=> Diphosphate + 2-Acyl-4,6,6-trisprenylcyclohexa-2,4-dien-1-one (R11611, EC 2.5.1.137)

[Comment]
Generic compound in reaction hierarchy

[Cross-references]
PubChem: 333497484
